Candidate Homo sapiens genes, from OCR of the figure and alias matching: TRADD, FADD, BID, TRAF2, BAX, BAD

Caption: Apoptosis pathway. The apoptosis pathway comprises both the intrinsic and extrinsic pathways. In the intrinsic pathway, cellular stressors such as DNA damage, hypoxia, elevated cytosolic Ca2⁺ levels, or metabolic stress initiate the translocation and oligomerization of Bax and Bak in the mitochondrial outer membrane. This process forms membrane pores that enable the release of pro-apoptotic factors—such as cytochrome c, Smac, and endonuclease G—from the mitochondrial intermembrane space. Cytochrome c subsequently binds to the scaffold protein Apaf-1, inducing conformational changes that drive the formation of a seven-spoked apoptosome. The apoptosome subsequently recruits and activates pro-caspase-9, which then triggers the activation of downstream effector caspases to execute apoptosis. In the extrinsic pathway, engagement of death receptors—including TNFR, FAS (CD95), DR3, and TRAIL-R1/R2—by their respective ligands recruits adaptor proteins such as FADD, ultimately resulting in effector caspase activation and the induction of apoptotic cell death. By BioRender (https://BioRender.com/y09b871)
Paper: PANoptosis as a Potential Therapeutic Target in Drug-Induced Liver Injury: A Narrative Review. Xinru Zhang, et al. J Inflamm Res. 2026;19(NA). PMC12998668, F1
Pathway figure: Apoptosis pathway
